Equation: (2E,6E)-farnesyl diphosphate + S-adenosyl-L-methionine = pre-sodorifen diphosphate + S-adenosyl-L-homocysteine + H(+)
Left side:
- (2E,6E)-farnesyl diphosphate [2-trans,6-trans-farnesyl diphosphate(3−)]: CHEBI:175763; formula C15H25O7P2, charge -3; SMILES CC(C)=CCC/C(C)=C/CC/C(C)=C/COP(=O)([O-])OP(=O)([O-])[O-]
- S-adenosyl-L-methionine [S-adenosyl-L-methionine zwitterion]: CHEBI:59789; formula C15H23N6O5S, charge 1; SMILES C[S+](CC[C@H]([NH3+])C(=O)[O-])C[C@H]1O[C@@H](n2cnc3c(N)ncnc32)[C@H](O)[C@@H]1O
Right side:
- pre-sodorifen diphosphate [pre-sodorifen diphosphate(3−)]: CHEBI:143612; formula C16H27O7P2, charge -3; SMILES CC1=C(C)[C@@](C)(CC/C(C)=C/COP(=O)([O-])OP(=O)([O-])[O-])[C@H](C)[C@H]1C
- S-adenosyl-L-homocysteine [S-adenosyl-L-homocysteine zwitterion]: CHEBI:57856; formula C14H20N6O5S, charge 0; SMILES Nc1ncnc2c1ncn2[C@@H]1O[C@H](CSCC[C@H]([NH3+])C(=O)[O-])[C@@H](O)[C@H]1O
- H(+) [hydron]: CHEBI:15378; formula H, charge 1; SMILES [H+]
Reaction SMILES (left to right): CC(C)=CCC/C(C)=C/CC/C(C)=C/COP(=O)([O-])OP(=O)([O-])[O-].C[S+](CC[C@H]([NH3+])C(=O)[O-])C[C@H]1O[C@@H](N2C=NC3=C2N=CN=C3N)[C@H](O)[C@@H]1O>>CC1=C(C)[C@@](C)(CC/C(C)=C/COP(=O)([O-])OP(=O)([O-])[O-])[C@H](C)[C@H]1C.NC1=NC=NC2=C1N=CN2[C@@H]1O[C@H](CSCC[C@H]([NH3+])C(=O)[O-])[C@@H](O)[C@H]1O.[H+]
Status: approved, chemically balanced.

Enzymes curated in Swiss-Prot (1 proteins, 1 organisms):
- Serratia plymuthica (strain 4Rx13): sodC (P0DYA2; physiological direction left-to-right; experimental; PMID:30133268, PMID:33542330)

Literature: PMID:39332411, PMID:28408760, PMID:30133268, PMID:27231241

Enzyme classification: EC 2.1.1.363, pre-sodorifen synthase
Cross-references: MetaCyc RXN-20720; KEGG R12524
Rhea entry RHEA:60120.
